Pathway figure: Canonical Wnt signaling.Notes: (A) Wnt off
Paper: The role of the Wnt signaling pathway in cancer stem cells: prospects for drug development. Yong-Mi Kim, et al. Res Rep Biochem. 2014;4:1-12. PMC4640466, F1
Possible Homo sapiens genes, matched automatically to the figure's text: LRP5, LRP6, GSK3B, APC, CTNNB1
Possible Mus musculus genes, matched automatically to the figure's text: Lrp5, Lrp6, Gsk3b, Apc, Ctnnb1

Caption: Canonical Wnt signaling.Notes: (A) Wnt off. In the absence of Wnt (Wingless) ligands, a multi-protein destruction complex in the cytoplasm consists of Axin-1 and its interacting partners tumor suppressor adenomtous polyposis coli (APC), glycogen synthase kinase 3β (GSK3β), and casein kinase 1α (CK1). The destruction complex degrades β-catenin by proteasomal degradation via phosphorylation and, thus, maintains low levels of β-catenin. (B) Wnt on. In the presence of Wnt ligand binding to the frizzled/Lrp5/6 (low density lipoprotein receptor-related proteins 5 or 6) receptors a negative regulator of the destruction complex, dishevelled (Dsh) is recruited leading to degradation of Axin and inactivation of GSK3β (glycogen synthase kinase 3β) and CK1α (casein kinase 1α), thereby inhibiting their interaction with other components of the destruction complex. As β-catenin accumulates in the cytoplasm, it translocates to the nucleus, where it forms a transcriptionally active complex with transcription factors of the T-cell factor (TCF)/lymphoid enhancer factor (LEF) family and coactivators, such as CBP (cyclic AMP response element-binding protein) and p300, driving the expression of Wnt target genes. Arrows indicate activation/induction; blunt ended lines indicate inhibition/blockade.Abbreviation: APC, adenomtous polyposis coli.
